Reaction: (9Z)-18-hydroxyoctadecenoyl-CoA (MNXM145831) + 2 H(+) (MNXM1) + 2 NADPH (MNXM738702) = (9Z)-octadec-9-ene-1,18-diol (MNXM148568) + 2 NADP(+) (MNXM5) + CoA (MNXM727276)
Mass and charge balanced.
Compounds:
- (9Z)-18-hydroxyoctadecenoyl-CoA (MNXM145831; chebi:86044), C39H64N7O18P3S, charge -4, SMILES CC(C)(COP(=O)([O-])OP(=O)([O-])OC[C@H]1O[C@@H](N2C=NC3=C2N=CN=C3N)[C@H](O)[C@@H]1OP(=O)([O-])[O-])[C@@H](O)C(=O)NCCC(=O)NCCSC(=O)CCCCCCC/C=C\CCCCCCCCO
- H(+) (MNXM1; mnx:PROTON), H, charge 1, SMILES [H+]
- NADPH (MNXM738702; chebi:57783), C21H26N7O17P3, charge -4, SMILES NC(=O)C1=CN([C@@H]2O[C@H](COP(=O)([O-])OP(=O)([O-])OC[C@H]3O[C@@H](N4C=NC5=C4N=CN=C5N)[C@H](OP(=O)([O-])[O-])[C@@H]3O)[C@@H](O)[C@H]2O)C=CC1
- (9Z)-octadec-9-ene-1,18-diol (MNXM148568; metacycM:CPD-17644), C18H36O2, charge 0, SMILES OCCCCCCCC/C=C\CCCCCCCCO
- NADP(+) (MNXM5; chebi:58349), C21H25N7O17P3, charge -3, SMILES NC(=O)C1=CC=C[N+]([C@@H]2O[C@H](COP(=O)([O-])OP(=O)([O-])OC[C@H]3O[C@@H](N4C=NC5=C4N=CN=C5N)[C@H](OP(=O)([O-])[O-])[C@@H]3O)[C@@H](O)[C@H]2O)=C1
- CoA (MNXM727276; chebi:57287), C21H32N7O16P3S, charge -4, SMILES CC(C)(COP(=O)([O-])OP(=O)([O-])OC[C@H]1O[C@@H](N2C=NC3=C2N=CN=C3N)[C@H](O)[C@@H]1OP(=O)([O-])[O-])[C@@H](O)C(=O)NCCC(=O)NCCS

The same reaction in each source database:
- MetaCyc: 18-hydroxyoleoyl-CoA + 2 NADPH + 2 H+ => (9Z)-octadec-9-ene-1,18-diol + coenzyme A + 2 NADP+
- ModelSEED: 2 NADPH + 2 H+ + (9Z)-18-hydroxyoctadec-9-enoyl-CoA = 2 NADP + CoA + (9Z)-octadec-9-ene-1,18-diol

Names: alcohol-forming fatty acyl-CoA reductase (NADPH)
EC numbers: 1.2.1.84 (alcohol-forming fatty acyl-CoA reductase (NADPH))
Source identifiers: MetaCyc RXN-16404, ModelSEED rxn44841
MetaNetX MNXR120058
